Gene cluster studied by experiment.
Organism: Bacteroides cellulosilyticus
Genome: EQ973490.1, 1996377-2022549
Loci: BACCELL_02625-BACCELL_02636
Evidence: bicinchoninic acid (BCA) reducing-sugar assay, enzyme product analysis, affinity gel electrophoresis, isothermal titration calorimetry
PMID: 31420336

Genes in order:

BACCELL_02625, 1-3186 (+): transporter, TC 1.B.14.6.1
BACCELL_02626, 3190-4890 (+): SusD family protein
BACCELL_02627, 4941-6983 (+): hypothetical protein
BACCELL_02628, 7007-9613 (+): hypothetical protein
BACCELL_02629, 9896-10087 (-): hypothetical protein
BACCELL_02630, 10526-11350 (+): hypothetical protein
BACCELL_02631, 11753-13555 (+): CAZyme, GH5_4
BACCELL_02632, 13780-15619 (+): signal transduction protein, Reg_prop,Reg_prop,Reg_prop,Reg_prop,Reg_prop,Reg_prop,Reg_prop,Reg_prop
BACCELL_02633, 15783-17963 (+): transcription factor, HTH_AraC,HTH_AraC,DBD-SUPERFAMILY + 0036286,DBD-SUPERFAMILY + 0035607
BACCELL_02634, 18051-20981 (+): CAZyme, GH31_4
BACCELL_02635, 20978-23566 (+): CAZyme, GH2
BACCELL_02636, 23960-26173 (+): CAZyme, GH3

Together, these records describe xyloglucan degradation locus of Bacteroides cellulosilyticus (PUL0064).